selenite(out) + Zn(2+)(out) + hydrogencarbonate(out) = selenite(in) + Zn(2+)(in) + hydrogencarbonate(in)
Rhea reaction RHEA:62264

Left side:
- selenite [selenite(2−)] (outside): CHEBI:18212; formula O3Se, charge -2; SMILES O=[Se]([O-])[O-]
- Zn(2+) [zinc(2+)] (outside): CHEBI:29105; formula Zn, charge 2; SMILES [Zn+2]
- hydrogencarbonate (outside): CHEBI:17544; formula CHO3, charge -1; SMILES O=C([O-])O
Right side:
- selenite [selenite(2−)] (inside): CHEBI:18212; formula O3Se, charge -2; SMILES O=[Se]([O-])[O-]
- Zn(2+) [zinc(2+)] (inside): CHEBI:29105; formula Zn, charge 2; SMILES [Zn+2]
- hydrogencarbonate (inside): CHEBI:17544; formula CHO3, charge -1; SMILES O=C([O-])O
Reaction SMILES (left to right): O=[Se]([O-])[O-].[Zn+2].O=C([O-])O>>O=[Se]([O-])[O-].[Zn+2].O=C([O-])O
Status: approved, transport across a membrane, chemically balanced.

Enzymes curated in Swiss-Prot (3 proteins, 3 organisms):
- Mus musculus (Mouse): Slc39a8, Metal cation symporter ZIP8 (Q91W10; experimental; PMID:27166256)
- Homo sapiens (Human): SLC39A8, Metal cation symporter ZIP8 (Q9C0K1; by similarity)
- Rattus norvegicus (Rat): Slc39a8, Metal cation symporter ZIP8 (Q5FVQ0; curator inference; PMID:22898811)

Literature: PMID:27166256
